# cytochrome bd-II terminal oxidase

Organism: Escherichia coli K-12

## Subunits
Cytochrome bd-II oxidase subunit 1 (appC, UniProt P26459), EC 1.10.3.10. Energy production and conversion. Cytochrome oxidase subunit.
Cytochrome bd-II oxidase subunit 2 (appB, UniProt P26458), EC 1.10.3.10. Involved in oxidation-reduction process. Cytochrome oxidase subunit.

## Transport
Oxygen [Cytosol] + 2 Ubiquinol-1 [Inner Membrane] + 4 Hydrogen Ion [Cytosol] => 2 Water [Cytosol] + 4 Hydrogen Ion [Periplasmic Space] + 2 Ubiquinone-1 [Inner Membrane]; enzyme in Inner Membrane

## Reactions it takes part in
cytochrome bd-II oxidase subunit I => cytochrome bd-II terminal oxidase
cytochrome bd-II oxidase subunit II => cytochrome bd-II terminal oxidase